Candidate Homo sapiens genes, from OCR of the figure and alias matching: EGFR, GPER1, SRC

Caption: Endogenous estrogen regulates the proliferation and differentiation of NSPCs. Endogenous estrogen binds to both classical and non-classical ERs. Transactivation of the epidermal growth factor receptor (EGFR) via GPER-1 promotes the formation of dimers or heterodimers between nuclear receptors through (i) the activation of protein kinase A (PKA), (ii) an increase in the intracellular Ca2+ concentration, and (iii) the subsequent activation of the non-receptor tyrosine kinase (Src) and matrix metalloproteinases (MMP). EGFR promotes the downstream activation of the small GTPase (RAS)/phosphatidylinositol 3-kinase (PI3K) and the extracellular-signal-related kinase (ERK)/protein kinase B (also known as Akt) signaling pathways, which, in turn, phosphorylate of nuclear receptors, denoting the end of the non-genomic pathway. Alternatively, estrogens can directly bind to dimerized nuclear receptors (ERα/β) to activate the ERK/Akt pathways and promote their own phosphorylation. The genomic pathway involves the translocation of phosphorylated ER dimers into the nucleus for controlling the expression of genes associated with cell survival/proliferation, neurogenesis, and oligodendrogenesis.
Paper: The Impact of Estrogen and Estrogen-Like Molecules in Neurogenesis and Neurodegeneration: Beneficial or Harmful?. Felipe A. Bustamante-Barrientos, et al. Front Cell Neurosci. 2021;15:636176. PMC7984366, F2
Pathway figure: Endogenous estrogen regulates the proliferation and differentiation of NSPCs
